Reaction: H2O + alpha-Naphthyl phosphate <-> Phosphate + alpha-Naphthol (SABIO-RK)
MetaNetX Reaction: MNXR133675

Homo sapiens: alkaline phosphatase (EC 3.1.3.1). Source: Partial purification and some properties of human liver alkaline phosphatase (PMID 945751).
  H2O + alpha-Naphthyl phosphate => Phosphate + alpha-Naphthol; tissue liver; pH 10, 37 °C; Km(alpha-Naphthyl phosphate) 4.9e-05 M, specific enz. activity 0.0004233 mol s^-1 g^-1
  alpha-Naphthyl phosphate + H2O => Phosphate + alpha-Naphthol; tissue liver; pH 8.5, 37 °C; Km(alpha-Naphthyl phosphate) 1.7e-06 M, specific enz. activity 0.0001917 mol s^-1 g^-1
Homo sapiens: alkaline phosphatase (EC 3.1.3.1), ALPI (P09923). Source: Multiple forms of alkaline phosphatases in human liver tissue (PMID 6210164).
  alpha-Naphthyl phosphate + H2O => Phosphate + alpha-Naphthol; tissue liver; pH 10.2, 25 °C; Km(alpha-Naphthyl phosphate) 0.00016 M
  H2O + alpha-Naphthyl phosphate => alpha-Naphthol + Phosphate; tissue liver; pH 10.2, 25 °C; Km(alpha-Naphthyl phosphate) 0.00016 M
Homo sapiens: alkaline phosphatase (EC 3.1.3.1), ALPI (P09923). Source: Partial purification of human intestinal alkaline phosphatase with affinity chromotography. Some properties and interaction of concanavalin A with alkaline phosphatase (PMID 823966).
  H2O + alpha-Naphthyl phosphate => Phosphate + alpha-Naphthol; tissue intestine; pH 8.5, 37 °C; Vmax 2.467e-05 mol s^-1 g^-1, Km(alpha-Naphthyl phosphate) 4.9e-06 M
  H2O + alpha-Naphthyl phosphate => Phosphate + alpha-Naphthol; tissue intestine; pH 10, 37 °C; Vmax 8.15e-05 mol s^-1 g^-1, Km(alpha-Naphthyl phosphate) 7.1e-05 M
Homo sapiens: acid phosphatase (EC 3.1.3.2), ACP5 (P13686). Source: Purification and characterization of a tartrate-resistant acid phosphatase from human osteoclastomas (PMID 2775236).
  H2O + alpha-Naphthyl phosphate => alpha-Naphthol + Phosphate; tissue osteoclastoma cell; rate law Michaelis-Menten; pH 5.7, 25 °C; kcat 53 s^-1, Km(alpha-Naphthyl phosphate) 0.000909 M, concentration(unknown compound) 0.00025 to 0.004 M, concentration(alpha-Naphthyl phosphate) 0.00025 to 0.004 M, kcat/Km(alpha-Naphthyl phosphate) 59 M^-1 s^-1
Homo sapiens: acid phosphatase (EC 3.1.3.2), ACP3 (P15309). Source: Purification and characterization of a new human prostatic acid phosphatase isoenzyme (PMID 6404297).
  H2O + alpha-Naphthyl phosphate => Phosphate + alpha-Naphthol; tissue prostate fluid; rate law Michaelis-Menten; pH 5.5, 37 °C; Km(alpha-Naphthyl phosphate) 0.00013 M
  alpha-Naphthyl phosphate + H2O => alpha-Naphthol + Phosphate; tissue prostate fluid; rate law Michaelis-Menten; pH 5.5, 37 °C; Km(alpha-Naphthyl phosphate) 9.2e-05 M
Lupinus luteus: acid phosphatase (EC 3.1.3.2). Source: Purification and characterization of acid phosphatase from yellow lupin (Lupinus luteus) seeds (PMID 9300805).
  H2O + alpha-Naphthyl phosphate => alpha-Naphthol + Phosphate; tissue seed; rate law Michaelis-Menten; recombinant; pH 5.4, 30 °C; Vmax/Km(alpha-Naphthyl phosphate) 37.25 katal M^-1 g^-1, Vmax 0.006333 ± 0.0002333 katal g^-1, Km(alpha-Naphthol) 0.00017 ± 4e-05 M
Solanum lycopersicum: acid phosphatase (EC 3.1.3.2), P83379. Source: Purification and characterization of two secreted purple acid phosphatase isozymes from phosphate-starved tomato (Lycopersicon esculentum) cell cultures (PMID 12473124).
  H2O + alpha-Naphthyl phosphate => alpha-Naphthol + Phosphate; rate law Michaelis-Menten; pH 5.3, 40 °C; concentration(alpha-Naphthyl phosphate) 0 to 0.005 M, Vmax 0.007667 katal g^-1, Km(alpha-Naphthyl phosphate) 0.0053 M, specific enz. activity 4.167e-07 to 4.167e-06 katal l^-1, Vmax/Km(alpha-Naphthyl phosphate) 1.45 katal M^-1 g^-1
Solanum lycopersicum: acid phosphatase (EC 3.1.3.2), P83380. Source: Purification and characterization of two secreted purple acid phosphatase isozymes from phosphate-starved tomato (Lycopersicon esculentum) cell cultures (PMID 12473124).
  H2O + alpha-Naphthyl phosphate => Phosphate + alpha-Naphthol; rate law Michaelis-Menten; pH 5.3, 40 °C; specific enz. activity 4.167e-07 to 4.167e-06 katal l^-1, Vmax 0.0027 katal g^-1, Km(alpha-Naphthyl phosphate) 0.0064 M, Vmax/Km(alpha-Naphthyl phosphate) 0.4167 katal M^-1 g^-1, concentration(alpha-Naphthyl phosphate) 0 to 0.005 M